Reaction: an apo-[carbon monoxide dehydrogenase] (MNXM16526) + Ni(2+) (MNXM731950) = a holo-[carbon monoxide dehydrogenase] (MNXM18525)
Not balanced or not checked.
Compounds:
- an apo-[carbon monoxide dehydrogenase] (MNXM16526; metacycM:CARBON-MONOXIDE-DEHYDROGENASE-APO-FORM)
- Ni(2+) (MNXM731950; chebi:49786), Ni, charge 2, SMILES [Ni+2]
- a holo-[carbon monoxide dehydrogenase] (MNXM18525; metacycM:Holo-CO-dehydrogenases)

The same reaction in each source database:
- MetaCyc: an apo-[carbon monoxide dehydrogenase] + Ni2+ => a holo-[carbon monoxide dehydrogenase]
- ModelSEED: Ni2+ + CARBON-MONOXIDE-DEHYDROGENASE-APO-FORM = Holo-CO-dehydrogenases

Names: RXN-12291.c; Amylomaltase (maltopentaose); Amylomaltase (maltotetraose); Amylomaltase (maltotriose); Maltodextrin glucosidase (maltotriose); Maltose:orthophosphate 1-beta-D-glucosyltransferase; Maltose:phosphate 1-beta-D-glucosyltransferase; Mn(II):hydrogen-peroxide oxidoreductase; Mn(II):oxygen oxidoreductase; Mn-dependent (NADH-oxidizing) peroxidase; lycopene hydro-lyase (1-hydroxy-1,2-dihydrolycopene-forming); maltose:phosphate 1-beta-D-glucosyltransferase; maltosephosphorylase; manganese oxidase; manganese peroxidase; manganoxidase; peroxidase-M2; 4-alpha-glucanotransferase; maltose phosphorylase; alpha-glucosidase; carotenoid 1,2-hydratase
EC numbers: 1.11.1.13 (manganese peroxidase); 1.16.3.-; 2.4.1.25 (4-alpha-glucanotransferase); 2.4.1.8 (maltose phosphorylase); 3.2.1.20 (alpha-glucosidase); 4.2.1.131 (carotenoid 1,2-hydratase)
Source identifiers: MetaCyc RXN-12291, ModelSEED rxn22749, ModelSEED rxn47865
MetaNetX MNXR117468
